Reaction: Geranyl diphosphate <=> Nerol
KEGG reaction R08393

[Equation]
Geranyl diphosphate <=> Nerol

[Compounds]
  Geranyl diphosphate (C00341, C10H20O7P2)
  Nerol (C09871, C10H18O)

[Substrate-product pairs]
  Geranyl diphosphate / Nerol (RC02169)

[Comment]
  multi-step reaction
  incomplete reaction
